Proposed diosgenin biosynthetic pathway
Comparative Transcriptome Analysis Identifies Genes Involved in Diosgenin Biosynthesis in Trigonella foenum-graecum L. Chen Zhou, et al. Molecules. 2019 Jan;24(1):140. PMC6337231, SF1

Proposed diosgenin biosynthetic pathway. Abbreviations: GA-3P, d-Glyceraldehyde 3-phosphate; DXP: 1-Deoxy-d-xylulose-5-phosphate; MEP, 2-C-Methyl-d-erythritol-4-phoshate; CDP-ME, 4-(Cytidine 5′-diphospho)-2-C-methyl-d-erythritol; CDP-MEP, 2-Phospho-4-(cytidine 5′-diphospho)-2-C-methyl-d-erythritol; ME-cPP, 2-C-Methyl-d-erythritol-2,4-cyclodiphosphate; HMBPP, 1-Hydroxy-2-methyl-2-butenyl 4-diphosphate; DMAPP, Dimethylallyl diphosphate; IPP, Isopentenyl diphosphate; GPP, Geranyl diphosphate; FPP, Farnesyl diphosphate; UGT: UDP- glycosyltransferases; AACT, acetyl CoA acetyltransferase; HMGS, hydroxymethylglutaryl CoA synthase; HMGR, 3-hydroxy-3-methylglutaryl CoA reductase; MK, mevalonate kinase; PMK, phosphomevalonate kinase; MDC, mevalonate diphosphosphate decarboxylase; DXS, 1-deoxy-d-xylulose-5-phosphate synthase; DXR,1-deoxy-d-xylulose-5-phosphate reductoisomerase; MCT, 2-C-methyl-d-erythritol 4-phosphatecytidylyl transferase; CMK, 4-diphosphocytidyl-2-C- methyl-d-erythritol kinase; MECPS,2-C-methyl-d-erythritol-2, 4-cyclodiphosphate synthase; HDS, 4-hydroxy-3-methylbut-2-(E)-enyldiphosphate synthase; HDR, 4-hydroxy-3-methylbut-2-enyl- diphosphate reductase; IPI, IPP diphosphate isomerase; GPPS, geranyldiphosphate synthase; FPPS, farnesyl diphosphate synthase; SS, squalene synthase; SE, squalene epoxidase; CAS, cycloartenol synthase; SSR, sterol side chain reductase; SMO, sterol 4a–methyloxidase; CPI, cycloeucalenol cycloisomerase; CYP51, sterol C-14demethylase; C14-R, sterol C-14 reductase; 8,7-SI, sterol 8,7-isomerase; C5-SD, sterol C-5 (6) desaturase; 7-DR, 7-dihydrocholesterol reductase.

Possible Homo sapiens genes, matched automatically to the figure's text: GPS1
